EC 3.4.21.B45: kallikrein 14 (BRENDA)
Reaction: proteolytic cleavage of polypeptides
Class: Hydrolases > Acting on peptide bonds (peptidases) > Serine endopeptidases
Synonyms: hK 14, hK14, kallikrein 14, kallikrein-related peptidase 14, KLK14, S01.029, SCTE

Boeckmann, B.; Bairoch, A.; Apweiler, R.; Blatter, M.C.; Estreicher, A.; Gasteiger, E.; Martin M.J.; Michoud, K.; O'Donovan, C.; Phan, I.; Pilbout, S.; Schneider, M. The SWISS-PROT protein knowledgebase and its supplement TrEMBL (2003), Nucleic Acids Res., 31, 365-370.
Organisms: Homo sapiens
Protein: KLK14 (Q9P0G3) (gene KLK14 or KLK-L6)

Hooper, J.D.; Bui, L.T.; Rae, F.K.; Harvey, T.J.; Myers, S.A; Ashworth, L.K.; Clements, J.A. Identification and characterization of KLK14, novel kallikrein serine protease gene located on human chromosome 19q13.4 and expressed in prostate and skeletal muscle (2001), Genomics, 73, 117-122.
Organisms: Homo sapiens
Protein: KLK14 (Q9P0G3) (gene KLK14 or KLK-L6)
Natural substrates and products: polypeptide + H2O -> peptides
Source tissue: epithelium (benign and malignant glandular epithelium); prostate; skeletal muscle
Cloning: DNA sequence determination and analysis

Felber, L.M.; Borgono, C.A.; Cloutier, S.M.; Kuendig, C.; Kishi, T.; Ribeiro Chagas, J.; Jichlinski, P.; Gygi, C.M.; Leisinger, H.J.; Diamandis, E.P.; Deperthes, D. Enzymatic profiling of human kallikrein 14 using phage-display substrate technology (2005), Biol. Chem., 386, 291-298.
Organisms: Homo sapiens
Natural substrates and products: airway trypsin-like protease precursor + H2O -> ? (residues 6-10); collagen alpha1 (XII and XIX) chain precursor + H2O -> ? (residues 1838-1841); collagen alpha3 (IV) chain precursor + H2O -> ? (residues 832-835); Collagen IV + H2O -> ?; endothelin-2 precursor + H2O -> ? (residues 145-149); laminin alpha-1 precursor + H2O -> ? (residues 1988-1991); laminin alpha-5 + H2O -> ?; matrillin-4 precursor + H2O -> ? (residues 178-182); proprotein convertase subtilisin/kexin type 5 precursor + H2O -> ? (residues 371-375); serin protease inhibitor Kazal-type 5 precursor + H2O -> ? (residues 1034-1037); vascular endothelial growth factor receptor 3 precursor + H2O -> ? (residues 1126-1130); villin-like protein + H2O -> ? (residues 61-65)
Source tissue: blood plasma; prostate gland
Cloning: expression in Pichia pastoris
Purification: cation exchange chromatography
Names used: hK14; kallikrein 14; KLK14

Fritzsche, F.; Gansukh, T.; Borgono, C.A.; Burkhardt, M.; Pahl, S.; Mayordomo, E.; Winzer, K.J.; Weichert, W.; Denkert, C.; Jung, K.; Stephan, C.; Dietel, M.; Diamandis, E.P.; Dahl, E.; Kristiansen, G. Expression of human Kallikrein 14 (KLK14) in breast cancer is associated with higher tumour grades and positive nodal status (2006), Br. J. Cancer, 94, 540-547.
Organisms: Homo sapiens
Protein: patients with invasive breast cancer
Localisation: cytoplasm
Source tissue: breast cancer cell (KLK14 expression significantly higher compared to normal breast tissues)
Names used: KLK14

Felber, L.M.; Kuendig, C.; Borgono, C.A.; Chagas, J.R.; Tasinato, A.; Jichlinski, P.; Gygi, C.M.; Leisinger, H.J.; Diamandis, E.P.; Deperthes, D.; Cloutier, S.M. Mutant recombinant serpins as highly specific inhibitors of human kallikrein 14 (2006), FEBS J., 273, 2505-2514.
Organisms: Homo sapiens
Inhibitors (-): alpha1-Aantichymotrypsin (forms covalent complex with hK14); alpha1-antitrypsin (forms covalent complex with hK14)
Source tissue: blood plasma
Names used: hK 14; kallikrein 14

Stefansson, K.; Brattsand, M.; Ny, A.; Glas, B.; Egelrud, T. Kallikrein-related peptidase 14 may be a major contributor to trypsin-like proteolytic activity in human stratum corneum (2006), Biol. Chem., 387, 761-768.
Organisms: Homo sapiens
Protein: KLK14 (Q9P0G3)
Substrates and products: D-Ile-Pro-Arg-p-nitroanilide + H2O -> D-Ile-Pro-Arg + p-nitroaniline; methoxy-succinyl-Arg-Pro-Tyr-p-nitroanilide + H2O -> methoxy-succinyl-Arg-Pro-Tyr + p-nitroaniline (very low activity)
Source tissue: skin; stratum corneum
Molecular weight: 25000 Da (casein zymography)
Purification: Superdex gel filtration and reversed-phase liquid chromatography
Names used: kallikrein-related peptidase 14 (shows trypsin-like activity); KLK14

Emami, N.; Diamandis, E.P. Human kallikrein-related peptidase 14 (KLK14) is a new activator component of the KLK proteolytic cascade. Possible function in seminal plasma and skin (2008), J. Biol. Chem., 283, 3031-3041.
Organisms: Homo sapiens
Protein: KLK14 (Q9P0G3)
Substrates and products: Ala-Thr-Pro-Lys-Ile-Phe-Asn + H2O -> Ala-Thr-Pro-Lys + Ile-Phe-Asn (19% cleavage after 1 h incubation); D-Val-Leu-Lys-thiobenzyl ester + H2O -> D-Val-Leu-Lys + thiobenzyl alcohol (low activity); L-Gln-Gly-Asp-Lys-Ile-Ile-Asp + H2O -> L-Gln-Gly-Asp-Lys + Ile-Ile-Asp (41% cleavage after 1 h incubation); L-Glu-Thr-Arg-Ile-Ile-Lys + H2O -> L-Glu-Thr-Arg + Ile-Ile-Lys (55% cleavage after 1 h incubation); L-Ile-Gln-Ser-Arg-Ile-Val-Gly + H2O -> L-Ile-Gln-Ser-Arg + Ile-Val-Gly (97% cleavage after 1 h incubation); L-Ile-Leu-Ser-Arg-Ile-Val-Gly + H2O -> L-Ile-Leu-Ser-Arg + Ile-Val-Gly (87% cleavage after 1 h incubation); L-Pro-Phe-Arg-7-amido-4-methylcoumarin + H2O -> L-Pro-Phe-Arg + 7-amino-4-methylcoumarin; L-Ser-Ser-Ser-Arg-Ile-Ile-Asn + H2O -> L-Ser-Ser-Ser-Arg + Ile-Ile-Asn (57% cleavage after 1 h incubation); does not cleave L-Glu-Ser-Ser-Lys-Val-Leu-Asn, L-Ser-Cys-Ser-Gln-Ile-Ile-Asn, L-Glu-Gln-Asn-Lys-Leu-Val-His, L-Gln-Glu-Asp-Lys-Val-Leu-Gly, L-Asp-Thr-Arg-Ala-Ile-Gly, L-Asn-Asp-Thr-Arg-Leu-Asp-Pro, L-Asp-Glu-Asn-Lys-Ile-Ile-Gly, and L-Asp-Gly-Asp-Lys-Leu-Leu-Glu; pro-KLK11 + H2O -> KLK11 + ?; pro-KLK3 + H2O -> KLK3 + ? (KLK3 is activated by cleavage after arginine at position 7)
Source tissue: seminal plasma; skin
Names used: kallikrein-related peptidase 14; KLK14

Deraison, C.; Bonnart, C.; Lopez, F.; Besson, C.; Robinson, R.; Jayakumar, A.; Wagberg, F.; Brattsand, M.; Hachem, J.P.; Leonardsson, G.; Hovnanian, A. LEKTI fragments specifically inhibit KLK5, KLK7, and KLK14 and control desquamation through a pH-dependent interaction (2007), Mol. Biol. Cell, 18, 3607-3619.
Organisms: Homo sapiens
Substrates and products: L-Pro-Phe-Arg-p-nitroanilide + H2O -> L-Pro-Phe-Arg + p-nitroaniline
Inhibitors (-): lympho-epithelial Kazal type inhibitor fragment D5; lympho-epithelial Kazal type inhibitor fragment D8-D11; lympho-epithelial Kazal type inhibitor fragment D9-D15; not inhibited by lympho-epithelial Kazal type inhibitor fragments D1 and D6
Ki: 0.0000031 mM for lympho-epithelial Kazal type inhibitor fragment D8-11; 0.0000176 mM for lympho-epithelial Kazal type inhibitor fragment D5; 0.0000523 mM for lympho-epithelial Kazal type inhibitor fragment D9-15
KM: 0.75 mM for L-Pro-Phe-Arg-p-nitroanilide (in 0.1 M Tris, 0.5 M NaCl, pH 8)
Source tissue: epidermis; keratinocyte
Names used: kallikrein 14; KLK14; SCTE

Fernando, S.C.; Buck, J.S.; Ashworth, M.D.; Ross, J.W.; Geisert, R.D.; DeSilva, U. Porcine endometrial and conceptus tissue kallikrein 1, 4, 11, and 14 gene expression (2006), Reproduction, 132, 939-947.
Organisms: Sus scrofa
Source tissue: endometrium; uterine epithelium
Names used: KLK14

Planque, C.; Blechet, C.; Ayadi-Kaddour, A.; Heuze-Vourch, N.; Dumont, P.; Guyetant, S.; Diamandis, E.P.; El Mezni, F.; Courty, Y. Quantitative RT-PCR analysis and immunohistochemical localization of the kallikrein-related peptidases 13 and 14 in lung (2008), Biol. Chem., 389, 781-786.
Organisms: Homo sapiens
Protein: KLK14 (Q9P0G3)
Localisation: cytoplasm
Source tissue: epithelial cell (of normal bronchus); non-small cell lung cancer cell (KLK13 and KLK14 cannot be considered as specific markers for non-small-cell lung cancer)
Names used: KLK14

Emami, N.; Deperthes, D.; Malm, J.; Diamandis, E.P. Major role of human KLK14 in seminal clot liquefaction (2008), J. Biol. Chem., 283, 19561-19569.
Organisms: Homo sapiens
Protein: KLK14 (Q9P0G3)
Natural substrates and products: crucial cascade-mediated function of KLK14 in regulating the coagulation and liquefaction of human semen
Substrates and products: semenogelin I + H2O -> ?; semenogelin II + H2O -> ?
Inhibitors (-): ACTG9 (synthetic inhibitor); Zn2+ (semenogelins are able to reverse KLK14 inhibition by Zn2+)
Source tissue: seminal plasma (KLK14 expression is significantly lower in individuals with clinically delayed liquefaction. Crucial cascade-mediated function of KLK14 in regulating the coagulation and liquefaction of human semen)
Names used: KLK14

Rabien, A.; Fritzsche, F.; Jung, M.; Diamandis, E.P.; Loening, S.A.; Dietel, M.; Jung, K.; Stephan, C.; Kristiansen, G. High expression of KLK14 in prostatic adenocarcinoma is associated with elevated risk of prostate-specific antigen relapse (2008), Tumour Biol., 29, 1-8.
Organisms: Homo sapiens
Source tissue: prostate; prostate adenocarcinoma cell
Application: medicine (KLK14 has the prognostic potential to recognize prostate cancer patients at higher risk of disease recurrence after radical prostatectomy. As an independent factor, KLK14 is expected to supplement postoperative prostate-specific antigen values for a more precise prognosis)
Names used: KLK14

Emami, N.; Scorilas, A.; Soosaipillai, A.; Earle, T.; Mullen, B.; Diamandis, E.P. Association between kallikrein-related peptidases (KLKs) and macroscopic indicators of semen analysis: their relation to sperm motility (2009), Biol. Chem., 390, 921-929.
Organisms: Homo sapiens
Application: medicine (study on the clinical value of seminal kallikreins in the evaluation of semen quality and differential diagnosis and etiology of abnormal liquefaction and/or viscosity. Combination of KLK2, 3, 13, and 14 and KLK1, 2, 5, 6, 7, 8, 10, 13, and 14 shows very strong discriminatory potential for semen liquefaction and viscosity, respectively. Liquefaction state is associated with several parameters of sperm motility. KLK14 is differentially expressed in asthenospermic cases)

Angelopoulou, K.; Prassas, I.; Yousef, G.M. The canine kallikrein-related peptidase 14: structural characterization, alternative splicing and differential expression in mammary cancer (2009), Gene, 446, 68-74.
Organisms: Canis lupus familiaris
Protein: C7T1J3
Expression: in addition to the classical form of the gene, five splice variants were identified. The splicing events involve 5'-truncation or complete elimination of exon 4 and/or retention of intron I. All encoded protein products of the splice variants are predicted to be truncated and catalytically inactive
Source tissue: the classical form of KLK14 and splice variant 3 are almost ubiquitously expressed in both normal and neoplastic tissues. Splice variant 1 is predominantly detected in normal tissues. The classical form and splice variants 1 and 2 exhibit lower expression levels in tumor compared to normal tissues. All encoded protein products of the splice variants are predicted to be truncated and catalytically inactive
Variants: I155N (natural polymorphism)

Hashem, N.N.; Mara, T.W.; Mohamed, M.; Zhang, I.; Fung, K.; Kwan, K.F.; Daley, T.D.; Diamandis, E.P.; Darling, M.R. Human kallikrein 14 (KLK14) expression in salivary gland tumors (2010), Int. J. Biol. Markers, 25, 32-37.
Organisms: Homo sapiens
Source tissue: salivary gland
Application: medicine (normal salivary glands, pleomorphic adenoma, adenoid cystic carcinoma and mucoepidermoid carcinoma show strong expression of KLK14 in ductal and non-ductal cells. Both pleomorphic adenoma and adenoid cystic carcinoma show higher KLK14 levels than normal glands and mucoepidermoid carcinoma tissues. There are no statistically significant associations between levels of KLK14 and clinical parameters)

Meyer-Hoffert, U.; Wu, Z.; Kantyka, T.; Fischer, J.; Latendorf, T.; Hansmann, B.; Bartels, J.; He, Y.; Glaeser, R.; Schroeder, J.M. Isolation of Spink6 in human skin: a selective inhibitor of kallikrein-related peptidases (2010), J. Biol. Chem., 285, 32174-32181.
Organisms: Homo sapiens
Substrates and products: tosyl-Gly-L-Pro-L-Arg-4-nitroanilide + H2O -> tosyl-Gly-L-Pro-L-Arg + 4-nitroaniline
Inhibitors (-): Spink6 (i.e. serine protease inhibitor Kazal type 6. Selective inhibitor of kallikreins in the skin. Spink6 possesses only one typical Kazal domain. Its mRNA is expressed at low levels in several tissues and is induced during keratinocyte differentiation. Spink6 is expressed in the stratum granulosum of human skin at various anatomical localisations and in the skin appendages, including sebaceous glands and sweat glands. Spink6 expression is decreased in lesions of atopic dermatitis. Recombinant SPINK6 is inhibitory for KLK5, KLK7 and KLK14)
Ki: 0.0000005 mM for Spink6 (pH 8.0, temperature not specified in the publication)
KM: 1.675 mM for tosyl-Gly-L-Pro-L-Arg-4-nitroanilide (pH 8.0, temperature not specified in the publication)
Source tissue: skin

Gratio, V.; Loriot, C.; Virca, G.D.; Oikonomopoulou, K.; Walker, F.; Diamandis, E.P.; Hollenberg, M.D.; Darmoul, D. Kallikrein-related peptidase 14 acts on proteinase-activated receptor 2 to induce signaling pathway in colon cancer cells (2011), Am. J. Pathol., 179, 2625-2636.
Organisms: Homo sapiens
Function: physiological function (KLK14 (0.0001 mM) induces increases in intracellular Ca2+ in HT-29 cells. KLK14 induces significant extracellular signal-regulated kinases 1 and 2 phosphorylation and HT-29 cell proliferation, presumably by activating proteinase-activated receptor-2)
Source tissue: colon adenocarcinoma cell; HT-29 cell; KLK14 is absent in normal epithelia
Application: medicine (KLK14 and its receptor proteinase-activated receptor-2 represent therapeutic targets for colon tumorigenesis)
Names used: kallikrein-related peptidase 14; KLK14

de Veer, S.J.; Swedberg, J.E.; Parker, E.A.; Harris, J.M. Non-combinatorial library screening reveals subsite cooperativity and identifies new high-efficiency substrates for kallikrein-related peptidase 14 (2012), Biol. Chem., 393, 331-341.
Organisms: Homo sapiens
Protein: KLK14 (Q9P0G3)
Substrates and products: GSLR-4-nitroanilide + H2O -> GSLR + 4-nitroaniline; HANR-4-nitroanilide + H2O -> HANR + 4-nitroaniline; HASR-4-nitroanilide + H2O -> HASR + 4-nitroaniline; HAVR-4-nitroanilide + H2O -> HAVR + 4-nitroaniline; HLNR-4-nitroanilide + H2O -> HLNR + 4-nitroaniline; HLSR-4-nitroanilide + H2O -> HLSR + 4-nitroaniline; HLVR-4-nitroanilide + H2O -> HLVR + 4-nitroaniline; HVNR-4-nitroanilide + H2O -> HVNR + 4-nitroaniline; HVSR-4-nitroanilide + H2O -> HVSR + 4-nitroaniline; HVVR-4-nitroanilide + H2O -> HVVR + 4-nitroaniline; MANR-4-nitroanilide + H2O -> MANR + 4-nitroaniline; MASR-4-nitroanilide + H2O -> MASR + 4-nitroaniline; MAVR-4-nitroanilide + H2O -> MAVR + 4-nitroaniline; MLNR-4-nitroanilide + H2O -> MLNR + 4-nitroaniline; MLSR-4-nitroanilide + H2O -> MLSR + 4-nitroaniline; MLVR-4-nitroanilide + H2O -> MLVR + 4-nitroaniline; determination of substrate and cleavage site specificities of the enzyme using peptide fused to 4-nitroanilide as substrates, molecular modeling of preferred KLK14 substrates. The enzyme KLK14 displays a preference for Tyr and Trp at the P4 site; MVNR-4-nitroanilide + H2O -> MVNR + 4-nitroaniline; MVSR-4-nitroanilide + H2O -> MVSR + 4-nitroaniline; MVVR-4-nitroanilide + H2O -> MVVR + 4-nitroaniline; VGSLR-4-nitroanilide + H2O -> VGSLR + 4-nitroaniline; WANR-4-nitroanilide + H2O -> WANR + 4-nitroaniline; WASR-4-nitroanilide + H2O -> WASR + 4-nitroaniline; WAVR-4-nitroanilide + H2O -> WAVR + 4-nitroaniline; WLNR-4-nitroanilide + H2O -> WLNR + 4-nitroaniline; WLSR-4-nitroanilide + H2O -> WLSR + 4-nitroaniline; WLVR-4-nitroanilide + H2O -> WLVR + 4-nitroaniline; WVNR-4-nitroanilide + H2O -> WVNR + 4-nitroaniline; WVSR-4-nitroanilide + H2O -> WVSR + 4-nitroaniline; WVVR-4-nitroanilide + H2O -> WVVR + 4-nitroaniline; YAAR-4-nitroanilide + H2O -> YAAR + 4-nitroaniline; YANR-4-nitroanilide + H2O -> YANR + 4-nitroaniline; YASR-4-nitroanilide + H2O -> YASR + 4-nitroaniline; YAVR-4-nitroanilide + H2O -> YAVR + 4-nitroaniline; YLNR-4-nitroanilide + H2O -> YLNR + 4-nitroaniline; YLSR-4-nitroanilide + H2O -> YLSR + 4-nitroaniline; YLVR-4-nitroanilide + H2O -> YLVR + 4-nitroaniline; YVNR-4-nitroanilide + H2O -> YVNR + 4-nitroaniline; YVSR-4-nitroanilide + H2O -> YVSR + 4-nitroaniline; YVVR-4-nitroanilide + H2O -> YVVR + 4-nitroaniline
KM: 0.017 mM for YANR-4-nitroanilide (pH 8.0, 37°C); 0.022 mM for YASR-4-nitroanilide (pH 8.0, 37°C); 0.025 mM for YVSR-4-nitroanilide (pH 8.0, 37°C); 0.0305 mM for WVSR-4-nitroanilide (pH 8.0, 37°C); 0.034 mM for WASR-4-nitroanilide (pH 8.0, 37°C); 0.043 mM for YAAR-4-nitroanilide (pH 8.0, 37°C); 0.045 mM for YAVR-4-nitroanilide (pH 8.0, 37°C); 0.052 mM for WAVR-4-nitroanilide (pH 8.0, 37°C); 0.318 mM for VGSLR-4-nitroanilide (pH 8.0, 37°C); 0.431 mM for GSLR-4-nitroanilide (pH 8.0, 37°C)
kcat: 15.8 s-1 for GSLR-4-nitroanilide (pH 8.0, 37°C); 34.57 s-1 for YVSR-4-nitroanilide (pH 8.0, 37°C); 42.91 s-1 for WVSR-4-nitroanilide (pH 8.0, 37°C); 44.03 s-1 for VGSLR-4-nitroanilide (pH 8.0, 37°C); 53.04 s-1 for YANR-4-nitroanilide (pH 8.0, 37°C); 63.24 s-1 for WASR-4-nitroanilide (pH 8.0, 37°C); 69.37 s-1 for YAAR-4-nitroanilide (pH 8.0, 37°C); 83.85 s-1 for YASR-4-nitroanilide (pH 8.0, 37°C); 93.33 s-1 for YAVR-4-nitroanilide (pH 8.0, 37°C); 97.31 s-1 for WAVR-4-nitroanilide (pH 8.0, 37°C)
kcat/KM: 36.6 mM-1 s-1 for GSLR-4-nitroanilide (pH 8.0, 37°C); 138.3 mM-1 s-1 for VGSLR-4-nitroanilide (pH 8.0, 37°C); 1370 mM-1 s-1 for YVSR-4-nitroanilide (pH 8.0, 37°C); 1408 mM-1 s-1 for WVSR-4-nitroanilide (pH 8.0, 37°C); 1609 mM-1 s-1 for YAAR-4-nitroanilide (pH 8.0, 37°C); 1880 mM-1 s-1 for WASR-4-nitroanilide (pH 8.0, 37°C); 1888 mM-1 s-1 for WAVR-4-nitroanilide (pH 8.0, 37°C); 2074 mM-1 s-1 for YAVR-4-nitroanilide (pH 8.0, 37°C); 3161 mM-1 s-1 for YANR-4-nitroanilide (pH 8.0, 37°C); 3806 mM-1 s-1 for YASR-4-nitroanilide (pH 8.0, 37°C)
Function: enzyme structure homology modelling using crystal structure, PDB 2BDG, overview
Post-translational modification: proteolytic modification (pro-kallikrein 14 iss activated with thermolysin)
Cloning: gene KLK14, recombinant expression in Spodoptera frugiperda Sf9 insect cells
Names used: kallikrein-related peptidase 14; KLK14

Ramachandran, R.; Eissa, A.; Mihara, K.; Oikonomopoulou, K.; Saifeddine, M.; Renaux, B.; Diamandis, E.; Hollenberg, M.D. Proteinase-activated receptors (PARs): differential signalling by kallikrein-related peptidases KLK8 and KLK14 (2012), Biol. Chem., 393, 421-427.
Organisms: Homo sapiens
Protein: KLK14 (Q9P0G3)
Natural substrates and products: the enzyme activates the proteinase-activated receptor 2 recombinnatly expressed in rat and in human cells; proteinase-activated receptor 2 zymogen + H2O -> mature proteinase-activated receptor 2 + ?
Substrates and products: GDDSTPSILPAPRGYPGQV + H2O -> GDDSTPSILPAPR + GYPGQV (the tethered ligand is GYPGQV); GPNSKGRSLIGRLDTPYGGC + H2O -> SLIGRLDTPYGGC + RLDTPYGGC + GPNSKGRSLIG (the tethered ligand is SLIGRL); GTNRSSKGRSLIGKVDGTSHVTGKGVT + H2O -> GTNRSSKGR + SLIGKVDGTSHVTGKGVT (the tethered ligand is SLIGKV); human proteinase-activated receptor 2 zymogen + H2O -> mature human proteinase-activated receptor 2 + ? (unmasking the PAR2 receptor-activating sequence from a peptide precursor); KLK14 can cleave synthetic peptides representing the cleavage-activation sequences of human proteinase-activated receptors PARs 1, 2 and 4 to unmask a receptor-activating sequence. Substrate specificity, overview. Analysis of processing of synthetic human and rat proteinase-activated receptor 2, PAR2, derived sequences, representing the cleavage activation domain of PAR2, by kallikrein 8 versus kallikrein 14. KLKs 8 and 14 can both cleave the synthetic PAR2 tethered ligand-containing synthetic peptides to unmask a potential receptor-activating sequence, but each KLK exhibits distinct signalling properties via PARs 1 and 2; NATLDPRSFLLRNPNDKYE + H2O -> NATLDPR + SFLLRNPNDKYE (the tethered ligand is SFLLRN); rat proteinase-activated receptor 2 zymogen + H2O -> mature rat proteinase-activated receptor 2 + ? (unmasking the PAR2 receptor-activating sequence from a peptide precursor)
Function: metabolism (both KLK14 and trypsin are able to activate MAP kinase signalling in the human HEK cells as does the PAR-activating peptide, while KLK8 does not); physiological function (human enzyme can activate rat and human proteinase-activated receptor 2, PAR2, calcium signalling, and the enzyme stimulates human PAR2 clustering and internalization)
Source tissue: HEK-293 cell
pH optimum: 8 (assay at)
Temperature optimum: 37 °C (assay at)
Names used: kallikrein-related peptidase 14; KLK14

Reid, J.C.; Bennett, N.C.; Stephens, C.R.; Carroll, M.L.; Magdolen, V.; Clements, J.A.; Hooper, J.D. In vitro evidence that KLK14 regulates the components of the HGF/Met axis, pro-HGF and HGF-activator inhibitor 1A and 1B (2016), Biol. Chem., 397, 1299-1305 .
Organisms: Homo sapiens
Protein: KLK14 (Q9P0G3)
Natural substrates and products: pro-hepatocyte growth factor + H2O -> ? (the enzyme converts pro-hepatocyte growth factor to the two-chain heterodimer required for Met activation, while higher concentrations degrade the hepatocyte growth factor alpha-chain. When pro-hepatocyte growth factor is in vast excess it is activated by KLK14, and as the substrate concentration increases above a threshold level (protease:substrate ratio above 1:200), hepatocyte growth factor is inactivated)
Substrates and products: HAI-1A + H2O -> ? (HAI-1A is extensively degraded when the protease:inhibitor stoichiometry is 1:1, or the enzyme is in excess. When the inhibitor is in excess, processing of HAI-1A generates fragments that likely mediate inhibition of pro-hepatocyte growth factor convertases); QAR-7-amido-4-methylcoumarin + H2O -> ?
Inhibitors (-): HAI-1A (no inhibition of KLK14 up to equimolar concentrations (5 nm) of enzyme and inhibitor. As the reaction shifts to containing excess inhibitor, KLK14 is mildly inhibited, with inhibition of 35% obtained when HAI-1A is present at 10fold excess over protease); HAI-1B (no inhibition of KLK14 up to equimolar concentrations (5 nm) of enzyme and inhibitor. As the reaction shifts to containing excess inhibitor, KLK14 is mildly inhibited, with inhibition of 26% obtained when HAI-1B is present at 10fold excess over protease)
KM: 0.258 mM for QAR-7-amido-4-methylcoumarin (37°C, pH 8.8)
kcat: 12.1 s-1 for QAR-7-amido-4-methylcoumarin (37°C, pH 8.8)
kcat/KM: 46.9 mM-1 s-1 for QAR-7-amido-4-methylcoumarin (37°C, pH 8.8)
Function: physiological function (the enzyme regulates the components of the hepatocyte growth factor/Met axis, pro-hepatocyte growth factor and hepatocyte growth factorF-activator inhibitor 1A and 1B)
Post-translational modification: glycoprotein (the lower catalytic efficiency observed against a peptide substrate for insect cell expressed KLK14, compared with the previously reported yeast expressed protease, is possibly due to N-glycosylation present on the former but not the latter)
pH optimum: 8.8 (assay at)
Temperature optimum: 37 °C (assay at)
Cloning: expression in Spodoptera frugiperda Sf9 cells
Names used: KLK14

Ulbricht, D.; Tindall, C.A.; Oertwig, K.; Hanke, S.; Straeter, N.; Heiker, J.T. Kallikrein-related peptidase 14 is the second KLK protease targeted by the serpin vaspin (2018), Biol. Chem., 399, 1079-1084 .
Organisms: Homo sapiens
Protein: KLK14 (Q9P0G3)
Inhibitors (-): vaspin (vaspin represents a multispecific serpin targeting the kallikrein proteases KLK7 and KLK14)
Function: malfunction (aberrant enzyme activity is associated with inflammatory skin diseases such as Netherton syndrome but also with various serious forms of cancer); physiological function (important protease in skin desquamation)
Source tissue: adipose tissue; pancreas
Names used: kallikrein-related peptidase 14; KLK14

Kontos, C.K.; Adamopoulos, P.G.; Papageorgiou, S.G.; Pappa, V.; Scorilas, A. mRNA overexpression of kallikrein-related peptidase 14 (KLK14) is an independent predictor of poor overall survival in chronic lymphocytic leukemia patients (2016), Clin. Chem. Lab. Med., 54, 315-324 .
Organisms: Homo sapiens
Protein: KLK14 (Q9P0G3)
Application: diagnostics (mRNA overexpression of kallikrein 14 is an independent predictor of poor overall survival in chronic lymphocytic leukemia patients)
Names used: kallikrein-related peptidase 14; KLK14